tRNA (cmo5U34)-methyltransferase
KEGG ortholog K15256
Symbol: cmoA
EC: 2.1.1.-

Functional classification:
- KEGG Orthology (KO) > Brite Hierarchies > Protein families: genetic information processing > Transfer RNA biogenesis
- Transfer RNA biogenesis > Prokaryotic type > tRNA modification factors > Methyltransferases

Genes in model organisms:
- Escherichia coli K-12 MG1655: cmoA
- Pseudomonas aeruginosa PAO1: PA0775, PA2034
- Synechocystis sp. PCC 6803: slr1115

Cross-references:
- COG: COG0500
- GO: 0016300

References:
- Nasvall SJ et al. The modified wobble nucleoside uridine-5-oxyacetic acid in tRNAPro(cmo5UGG) promotes reading of all four proline codons in vivo. RNA 10:1662-73 (2004) PMID:15383682
